Catsper1+Catsperd
Organism: Mus musculus

Ligands in cell-cell communication lists:
Progesterone (made or released through Hsd3b1): listed by CellChatDB v2; Progesterone signalling; non-protein signaling